side-III
Organism: Drosophila melanogaster

Receptors in cell-cell communication lists:
beat-Ic: listed by FlyPhoneDB2; high rank; annotation